# RAD18
Type: protein
Organism: Homo sapiens
Identifier: Q9NS91
Protein name: E3 ubiquitin-protein ligase RAD18

Curated causal relations that act on it:
RNF8 (E3 ubiquitin-protein ligase RNF8) up-regulates RAD18 by binding.
  Evidence (PMID 19396164; Homo sapiens): Rnf8 depletion also significantly reduced the accumulation of rad18 to chromatin fraction after ir

Ub:E2 (complex: E2 conjugating enzyme, Ubiquitin) up-regulates the activity of RAD18 by ubiquitination.
  Evidence (PMID 34199813; Homo sapiens): The ubiquitination process is mediated sequentially by three classes of enzymes consisting of a Ub-activating enzyme E1, a Ub-conjugating enzyme E2, and a Ub ligase E3. Ub is first activated by E1 in an adenosine 5′-triphosphate (ATP)-dependent manner t

CDC7 (Cell division cycle 7-related protein kinase) acts, with unknown effect, on RAD18 by phosphorylation at Ser434 (IQEVLSSsESDSCNS).
  Evidence (PMID 21098111; Homo sapiens): Although the cdc7/rad18 interaction and phosphorylation at s434 are induced by dna damage, s434 was also observed to be phosphorylated basally